Novobiocin biosynthesis in an unnamed organism
Subsystem of iKS1317 (BioModels BIOMD0000001087), a genome-scale metabolic model of an unnamed organism. It holds 2 reactions and 7 genes.
The model assigns no subsystems; reactions are grouped by the KEGG pathway of their KEGG reaction, so a group may be only a fragment of its pathway.

reaction | equation | compartment | EC | gene rule | PMID
prephenate dehydrogenase | NAD+ + Prephenate => 3-(4-Hydroxyphenyl)pyruvate + CO2 + NADH | cytoplasm | 1.3.1.12 | SCO1761 or SCE8.14c [SCO3221] | -
tyrosine transaminase | 2-Oxoglutarate + L-Tyrosine <=> 3-(4-Hydroxyphenyl)pyruvate + L-Glutamate | cytoplasm | 2.6.1.9 | SCI39.06 [SCO1859] or SCO2053 or SCO3944 or SCO4645 or SCH10.36 [SCO3658] | -

Genes: SCO1761, SCE8.14c, SCI39.06, SCO2053, SCO3944, SCO4645, SCH10.36